2'-Aminobiphenyl-2,3-diol (cpd05040) in ModelSEED biochemistry

formula C12H11NO2, charge 0, mass 201.0; SMILES Nc1ccccc1-c1cccc(O)c1O; InChIKey WPDDFIBFWKUENN-UHFFFAOYSA-N

Synonyms: 2'-amino-[1,1'-biphenyl]-2,3-diol

KEGG C08061; MetaCyc CPD-12476; ChEBI 29010

Formed in:
- NADH + O2 + H+ + Carbazole => NAD + 2'-Aminobiphenyl-2,3-diol (rxn03714, EC 1.14.12.22)
- NADPH + O2 + H+ + Carbazole => NADP + 2'-Aminobiphenyl-2,3-diol (rxn16354, EC 1.14.12.22)
- O2 + H+ + Carbazole + NADH-P-OR-NOP <=> 2'-Aminobiphenyl-2,3-diol + NAD-P-OR-NOP (rxn21900, EC 1.14.12.22)
Consumed in:
- O2 + 2'-Aminobiphenyl-2,3-diol => H+ + 2-Hydroxy-6-oxo-(2'-aminophenyl)-hexa-2,4-dienoate (rxn03715, EC 1.13.11.-, 1.13.11.39)